Pathway: phosphatidylinositol signaling pathway
Organism: Bos taurus (Bovine)

Class: Signal transduction

Member: Inositol polyphosphate 1-phosphatase, gene INPP1, UniProt P21327, EC 3.1.3.57
  1D-myo-inositol 1,4-bisphosphate + H2O => 1D-myo-inositol 4-phosphate + phosphate [RHEA:15553] PMID:8107142
  1D-myo-inositol 1,3,4-trisphosphate + H2O => 1D-myo-inositol 3,4-bisphosphate + phosphate [RHEA:70319] PMID:8107142
  Cofactors: Mg(2+)
  Regulation: Inhibited by Li(+).
  Function: Mg(2+)-dependent phosphatase that catalyzes the hydrolysis of the 1-position phosphate from inositol 1,4-bisphosphate and inositol 1,3,4-trisphosphate and participates in inositol phosphate metabolism.
  Evidence for the pathway: experimental (PMID:8107142)
